L-rhamnose degradation I

Organisms with evidence: Rhizobium leguminosarum bv. trifolii, Escherichia coli str. K-12 substr. MG1655, Bacillus subtilis subsp. subtilis str. 168, Chloroflexus aurantiacus J-10-fl
Source: MetaCyc

Identifier: RHAMCAT-PWY
Synonyms: rhamnose catabolism; rhamnose degradation
Pathway class: L-rhamnose Degradation
Part of: superpathway of fucose and rhamnose degradation
Linked pathways: (S)-lactaldehyde -> L-lactaldehyde degradation (aerobic) -> L-lactaldehyde degradation (anaerobic); pyruvate -> pyruvate decarboxylation to acetyl CoA I; glycerone phosphate -> glycolysis I (from glucose 6-phosphate)
Expected taxonomic range: Bacteria
Key reactions: L-rhamnose isomerase

Steps:
1. α-L-rhamnopyranose => β-L-rhamnopyranose (EC 5.1.3.32; RXN0-5306)
   enzyme: L-rhamnose mutarotase [Rhizobium leguminosarum], encoded by rhaU (Q7BSH1)
   enzyme: L-rhamnose mutarotase [Escherichia coli], encoded by rhaM (b3901); located in cytosol
2. β-L-rhamnopyranose <=> keto-L-rhamnulose (EC 5.3.1.14; RHAMNISOM-RXN)
   enzyme: L-rhamnose isomerase [Escherichia coli], encoded by rhaA (b3903); cofactors: Mn2+; inhibited by EDTA, p-chloromercuribenzoate, L-rhamnitol; located in cytosol
3. keto-L-rhamnulose => L-rhamnulofuranose (RXN-15356; spontaneous)
4. L-rhamnulofuranose + ATP => H+ + L-rhamnulose 1-phosphate + ADP (EC 2.7.1.5; RHAMNULOKIN-RXN)
   enzyme: rhamnulokinase [Rhizobium leguminosarum], encoded by rhaK (Q7BSH0)
   enzyme: rhamnulokinase [Escherichia coli], encoded by rhaB (b3904); cofactors: Mg2+; located in cytosol
5. L-rhamnulose 1-phosphate <=> (S)-lactaldehyde + glycerone phosphate (EC 4.1.2.19; RHAMNULPALDOL-RXN)
   enzyme: L-rhamnulose 1-phosphate aldolase [Bacillus subtilis], encoded by rhaEW (BSU31220)
   enzyme: rhamnulose-1-phosphate aldolase [Escherichia coli], encoded by rhaD (b3902); cofactors: Zn2+, K+; inhibited by Hg2+, Li+ (competitive), p-mercuribenzoate, o-phenanthroline (competitive), EDTA, L-rhamnitol 1-phosphate (competitive), 2,2'-dipyridyl, 8-hydroxyquinoline-5-sulfonic acid; located in cytosol
   enzyme: rhamnulose-1-phosphate aldolase [Chloroflexus aurantiacus J-10-fl], encoded by rhaEW (A9WGG0)

Genes (7): rhaU, rhaM, rhaA, rhaK, rhaB, rhaEW, rhaD
